Relations of Homo sapiens CCDC148 in Comparative Toxicogenomics Database, through Pathway Commons

CCDC148 is affected by Licochalcone B [PMID 33647349]; N(alpha)-methyl-L-tryptophan [PMID 31054353]; aflatoxin B1 [PMID 27153756, 30157460]; benzo[a]pyrene [PMID 30157460]; bis(2-ethylhexyl) phthalate [PMID 31163220]; bisphenol A [PMID 31601247]; butanal [PMID 26079696]; cisplatin [PMID 27392435]; doxorubicin [PMID 30031762]; fulvestrant [PMID 31601247]; gold molecular entity [PMID 34973136]; methyl methanesulfonate [PMID 23649840]; methylmercury chloride [PMID 28001369]; paracetamol [PMID 22230336]; propanal [PMID 26079696]; trichostatin A [PMID 28542535]; valproic acid [PMID 23179753, 25979313, 28001369, 29154799]; vorinostat [PMID 27188386].